apo-12'-carotenoic acid
Homo sapiens, Comparative Toxicogenomics Database, MeSH C101577

Apo-12'-carotenoic acid results in decreased expression of protein:
- RB1 (PMID 12042460)

Effects on cell and tissue processes:
- apo-12'-carotenoic acid results in decreased cell population proliferation, in Mammary Glands, Human, Cell Line, Tumor (PMID 12042460)
